OptFlux repository model iLC915: Transport, plasma membrane
Organism: Komagataella phaffii GS115
52 reactions and 30 genes.

reaction | equation | compartment | EC | gene rule | PMID
L-Methionine permease | L-Methionine_C5H11NO2S [extracellular] ⇌ L-Methionine_C5H11NO2S [cytoplasm] | several | - | (((((PAS_chr1-1_0221 or PAS_chr2-1_0351) or PAS_chr3_0018) or PAS_chr4_0111) or PAS_chr1-1_0030) or PAS_chr1-1_0203) or PAS_chr1-4_0479 | -
Sulfate permease | Sulfate_H2SO4 [extracellular] → Sulfate_H2SO4 [cytoplasm] | several | - | PAS_chr1-1_0266 or PAS_chr3_0489 | -
O2 permease | Oxygen_O2 [extracellular] → Oxygen_O2 [cytoplasm] | several | - | - | -
NH3 permease | NH3_NH3 [extracellular] ⇌ NH3_NH3 [cytoplasm] | several | - | - | -
nitrate permease | Nitrate_HNO3 [extracellular] → Nitrate_HNO3 [cytoplasm] | several | - | - | -
H2O permease | H2O_H2O [cytoplasm] ⇌ H2O_H2O [extracellular] | several | - | - | -
Urea permease | Urea_CH4N2O [cytoplasm] ⇌ Urea_CH4N2O [extracellular] | several | - | ((PAS_chr2-1_0055 or PAS_chr3_0024) or PAS_chr3_0282) or PAS_chr4_0439 | -
Allantoin permease | (S)(+)-Allantoin_C4H6N4O3 [extracellular] → (S)(+)-Allantoin_C4H6N4O3 [cytoplasm] | several | - | (PAS_chr1-1_0287 or PAS_chr1-1_0354) or PAS_chr3_0022 | -
Cellobiose permease | Cellobiose_C12H22O11 [extracellular] → Cellobiose_C12H22O11 [cytoplasm] | several | - | - | -
Thiamin permease | Thiamin_C12H17N4OS [extracellular] → Thiamin_C12H17N4OS [cytoplasm] | several | - | - | -
Biotin permease | Biotin_C10H16N2O3S [extracellular] → Biotin_C10H16N2O3S [cytoplasm] | several | - | - | -
Sulfur permease | Sulfur_S [extracellular] → Sulfur_S [cytoplasm] | several | - | - | -
Oleic acid permease | (9Z)-Octadecenoic acid_C18H34O2 [extracellular] → (9Z)-Octadecenoic acid_C18H34O2 [cytoplasm] | several | - | - | -
Threalose permease | alpha,alpha-Trehalose_C12H22O11 [extracellular] → alpha,alpha-Trehalose_C12H22O11 [cytoplasm] | several | - | - | -
Glycerol permease | Glycerol_C3H8O3 [extracellular] → Glycerol_C3H8O3 [cytoplasm] | several | - | PAS_chr3_1099 or PAS_chr4_0269 | -
sorbitol permease | D-Sorbitol_C6H14O6 [extracellular] → D-Sorbitol_C6H14O6 [cytoplasm] | several | - | - | -
mannitol permease | Mannitol_C6H14O6 [extracellular] → Mannitol_C6H14O6 [cytoplasm] | several | - | - | -
Fe2+ permease | Fe2+_Fe [extracellular] → Fe2+_Fe [cytoplasm] | several | - | PAS_chr4_0008 or PAS_chr2-2_0009 | -
chitin permease | Chitin [extracellular] → Chitin [cytoplasm] | several | - | - | -
Thianmine permease | Thiamine_C12H17N4OS [extracellular] → Thiamine_C12H17N4OS [cytoplasm] | several | - | - | -
Chitosan permease | Chitosan [extracellular] → Chitosan [cytoplasm] | several | - | - | -
CO2 permease | CO2_CO2 [cytoplasm] ⇌ CO2_CO2 [extracellular] | several | - | - | -
L-Proline permease | L-Proline_C5H9NO2 [extracellular] ⇌ L-Proline_C5H9NO2 [cytoplasm] | several | - | (((PAS_chr2-1_0659 or PAS_chr2-1_0129) or PAS_chr1-1_0030) or PAS_chr1-1_0203) or PAS_chr1-4_0479 | -
L-Arginine permease | L-Arginine_C6H14N4O2 [extracellular] ⇌ L-Arginine_C6H14N4O2 [cytoplasm] | several | - | ((PAS_chr1-4_0601 or PAS_chr1-1_0030) or PAS_chr1-1_0203) or PAS_chr1-4_0479 | -
Acetate permease | Acetate_C2H4O2 [extracellular] ⇌ Acetate_C2H4O2 [cytoplasm] | several | - | PAS_chr1-1_0418 | -
L-Alanine permease | L-Alanine_C3H7NO2 [extracellular] ⇌ L-Alanine_C3H7NO2 [cytoplasm] | several | - | (((PAS_chr2-1_0874 or PAS_chr2-1_0649) or PAS_chr1-1_0030) or PAS_chr1-1_0203) or PAS_chr1-4_0479 | -
L-Aspartate permease | L-Aspartate_C4H7NO4 [extracellular] ⇌ L-Aspartate_C4H7NO4 [cytoplasm] | several | - | (((PAS_chr2-1_0874 or PAS_chr2-1_0649) or PAS_chr1-1_0030) or PAS_chr1-1_0203) or PAS_chr1-4_0479 | -
L-Lysine permease | L-Lysine_C6H14N2O2 [extracellular] ⇌ L-Lysine_C6H14N2O2 [cytoplasm] | several | - | ((PAS_chr1-1_0341 or PAS_chr1-1_0030) or PAS_chr1-1_0203) or PAS_chr1-4_0479 | -
L-Asparagine permease | L-Asparagine_C4H8N2O3 [extracellular] ⇌ L-Asparagine_C4H8N2O3 [cytoplasm] | several | - | (PAS_chr1-1_0030 or PAS_chr1-1_0203) or PAS_chr1-4_0479 | -
Glycine permease | Glycine_C2H5NO2 [extracellular] ⇌ Glycine_C2H5NO2 [cytoplasm] | several | - | (PAS_chr1-1_0030 or PAS_chr1-1_0203) or PAS_chr1-4_0479 | -
L-Histidine permease | L-Histidine_C6H9N3O2 [extracellular] ⇌ L-Histidine_C6H9N3O2 [cytoplasm] | several | - | (PAS_chr1-1_0030 or PAS_chr1-1_0203) or PAS_chr1-4_0479 | -
L-Isoleucine permease | L-Isoleucine_C6H13NO2 [extracellular] ⇌ L-Isoleucine_C6H13NO2 [cytoplasm] | several | - | (PAS_chr1-1_0030 or PAS_chr1-1_0203) or PAS_chr1-4_0479 | -
L-Leucine permease | L-Leucine_C6H13NO2 [extracellular] ⇌ L-Leucine_C6H13NO2 [cytoplasm] | several | - | (PAS_chr1-1_0030 or PAS_chr1-1_0203) or PAS_chr1-4_0479 | -
L-Cysteine permease | L-Cysteine_C3H7NO2S [extracellular] ⇌ L-Cysteine_C3H7NO2S [cytoplasm] | several | - | (PAS_chr1-1_0030 or PAS_chr1-1_0203) or PAS_chr1-4_0479 | -
Ethanol permease | Ethanol_C2H6O [extracellular] ⇌ Ethanol_C2H6O [cytoplasm] | several | - | - | -
L-Glutamine permease | L-Glutamine_C5H10N2O3 [extracellular] ⇌ L-Glutamine_C5H10N2O3 [cytoplasm] | several | - | (PAS_chr1-1_0030 or PAS_chr1-1_0203) or PAS_chr1-4_0479 | -
L-Glutamate permease | L-Glutamate_C5H9NO4 [extracellular] ⇌ L-Glutamate_C5H9NO4 [cytoplasm] | several | - | (PAS_chr1-1_0030 or PAS_chr1-1_0203) or PAS_chr1-4_0479 | -
L-Ornithine permease | L-Ornithine_C5H12N2O2 [extracellular] ⇌ L-Ornithine_C5H12N2O2 [cytoplasm] | several | - | (PAS_chr1-1_0030 or PAS_chr1-1_0203) or PAS_chr1-4_0479 | -
L-Phenylalanine permease | L-Phenylalanine_C9H11NO2 [extracellular] ⇌ L-Phenylalanine_C9H11NO2 [cytoplasm] | several | - | (PAS_chr1-1_0030 or PAS_chr1-1_0203) or PAS_chr1-4_0479 | -
L-Serine permease | L-Serine_C3H7NO3 [extracellular] ⇌ L-Serine_C3H7NO3 [cytoplasm] | several | - | (PAS_chr1-1_0030 or PAS_chr1-1_0203) or PAS_chr1-4_0479 | -
Formate permease | Formate [extracellular] → Formate_CH2O2 [cytoplasm] | several | - | - | -
Extracellular transport of Arabitol | D-Arabitol [cytoplasm] → D-Arabitol [extracellular] | several | - | - | -
L-Valine permease | L-Valine_C5H11NO2 [extracellular] ⇌ L-Valine_C5H11NO2 [cytoplasm] | several | - | (PAS_chr1-1_0030 or PAS_chr1-1_0203) or PAS_chr1-4_0479 | -
acp permease | Acyl-carrier protein_HSR [extracellular] → Acyl-carrier protein_HSR [cytoplasm] | several | - | - | -
L-Tryptophan permease | L-Tryptophan_C11H12N2O2 [extracellular] ⇌ L-Tryptophan_C11H12N2O2 [cytoplasm] | several | - | (PAS_chr1-1_0030 or PAS_chr1-1_0203) or PAS_chr1-4_0479 | -
L-Tyrosine permease | L-Tyrosine_C9H11NO3 [extracellular] ⇌ L-Tyrosine_C9H11NO3 [cytoplasm] | several | - | (PAS_chr1-1_0030 or PAS_chr1-1_0203) or PAS_chr1-4_0479 | -
L-Threonine permease | L-Threonine_C4H9NO3 [extracellular] ⇌ L-Threonine_C4H9NO3 [cytoplasm] | several | - | (PAS_chr1-1_0030 or PAS_chr1-1_0203) or PAS_chr1-4_0479 | -
Methanol permease | Methanol_CH4O [extracellular] → Methanol_CH4O [cytoplasm] | several | - | - | -
(S)-Lactate permease | (S)-Lactate_C3H6O3 [extracellular] ⇌ (S)-Lactate_C3H6O3 [cytoplasm] | several | - | PAS_chr3_0440 | -
Pyruvate permease | Pyruvate_C3H4O3 [extracellular] ⇌ Pyruvate_C3H4O3 [cytoplasm] | several | - | PAS_chr3_0440 | -
(R)-Lactate permease | (R)-Lactate_C3H6O3 [extracellular] ⇌ (R)-Lactate_C3H6O3 [cytoplasm] | several | - | PAS_chr3_0440 | -
Orthophosphate permease | Orthophosphate_H3PO4 [extracellular] + H+_H [extracellular] → Orthophosphate_H3PO4 [cytoplasm] + H+_H [cytoplasm] | several | - | PAS_chr4_0337 or PAS_chr2-1_0235 | -